Organism: Homo sapiens

Subunits:
Phosphatidylinositol-4,5-bisphosphate 3-kinase catalytic subunit delta isoform (PIK3CD, UniProt O00329), EC 2.7.1.153. ATP + 1-phosphatidyl-1D-myo-inositol 4,5- bisphosphate = ADP + 1-phosphatidyl-1D-myo-inositol 3,4,5- trisphosphate
Phosphatidylinositol 3-kinase regulatory subunit alpha (PIK3R1, UniProt P27986). Binds to activated (phosphorylated) protein-Tyr kinases, through its SH2 domain, and acts as an adapter, mediating the association of the p110 catalytic unit to the plasma membrane. Necessary for the insulin-stimulated increase in glucose uptake and glycogen synthesis in insulin-sensitive tissues

Reactions catalysed:
Phosphatidylinositol-3,4,5-trisphosphate => 
 => Phosphatidylinositol-3,4,5-trisphosphate
PIP(18:1(15Z)/20:1(11Z)) => Phosphatidylinositol-3,4,5-trisphosphate
Phosphatidylinositol-3,4,5-trisphosphate => PIP(18:1(15Z)/20:1(11Z))
PI(16:0/18:1(9Z)) + Adenosine triphosphate => PIP(18:1(9Z)/16:0) + Adenosine diphosphate
PIP(18:1(9Z)/16:0) + Adenosine triphosphate => PIP2(16:0/18:1(9Z)) + Adenosine diphosphate
PIP[4](16:0|18:1(9z)) + Adenosine triphosphate => PIP2(16:0/18:1(9Z)) + Adenosine diphosphate
PIP2[4,5](16:0|18:1(9z)) + Adenosine triphosphate => PIP3(16:0/18:1(9Z)) + Adenosine diphosphate
PIP[4'](16:0/18:1(9Z)) + Adenosine triphosphate => PIP2(16:0/18:1(9Z)) + Adenosine diphosphate
PIP2[4,5](16:0/18:1(9Z))  + Adenosine triphosphate => PIP3(16:0/18:1(9Z)) + Adenosine diphosphate

Enzyme or complex: Phosphatidylinositol 4,5-bisphosphate 3-kinase catalytic subunit alpha isoform